Regulon: AcnR regulon
Species: Mycobacterium sp. JLS
Database: RegPrecise 3
Biological process: Tricarboxylic acid cycle
Effector: Citrate
Regulator family: TetR
Regulator locus tag: Mjls_2485
Regulog: AcnR - Mycobacteriaceae
Regulator type: Transcription factor
Size: 3 genes in 2 operons
Method: comparative genomics reconstruction; positions are relative to the first gene's start codon

Regulated operons:
- aceA. Site: CAGTACGGGCGTACTG at -252 (score 5.3). Genes: aceA (Mjls_0629): Isocitrate lyase (EC 4.1.3.1).
- acnA-acnR. Site: CAGGACAAACGTACTG at -74 (score 5.6). Genes: acnA (Mjls_2486): Aconitate hydratase (EC 4.2.1.3); acnR (Mjls_2485): Aconitase gene transcriptional regulator AcnR, TetR family.
